Curated chemical-gene interactions, Comparative Toxicogenomics Database
Organism: organism not stated

Effects on cell and tissue processes:
- the compound results in increased membrane lipid catabolic process (PMID 9928448)
- Melatonin inhibits the reaction [the compound results in increased membrane lipid catabolic process] (PMID 9928448)

Compound: Alloxan (MeSH D000496)
